MNXR165125: reaction in the MetaNetX namespace

Reaction: CO2 (MNXM13) + 2,5-dihydroxypyridine (MNXM888) = H(+) (MNXM1) + 3,6-dihydroxypicolinate (MNXM819539)
Mass and charge balanced.
Compounds:
- CO2 (MNXM13; chebi:16526), CO2, charge 0, SMILES O=C=O
- 2,5-dihydroxypyridine (MNXM888; chebi:16364), C5H5NO2, charge 0, SMILES OC1=CC=C(O)N=C1
- H(+) (MNXM1; mnx:PROTON), H, charge 1, SMILES [H+]
- 3,6-dihydroxypicolinate (MNXM819539; metacycM:CPD-22506), C6H4NO4, charge -1, SMILES O=C([O-])C1=C(O)C=CC(O)=N1
EC numbers: 4.1.1

The same reaction in each source database:
- MetaCyc RXN-20885: 3,6-dihydroxypicolinate + H+ => 2,5-dihydroxypyridine + CO2
